Organism: Bradyrhizobium diazoefficiens (strain JCM 10833 / BCRC 13528 / IAM 13628 / NBRC 14792 / USDA 110)

Sub-pathway: 5-phospho-alpha-D-ribose 1-diphosphate from D-ribose 5-phosphate (route I)
Step 1 of 1: Ribose-phosphate pyrophosphokinase, gene prs (blr7448), UniProt Q89DJ1, EC 2.7.6.1
  D-ribose 5-phosphate + ATP = 5-phospho-alpha-D-ribose 1-diphosphate + AMP + H(+) [RHEA:15609]
  Cofactors: Mg(2+)
  Location: Cytoplasm
  Evidence for the pathway: by sequence model

Sub-pathway: 5-phospho-alpha-D-ribose 1-diphosphate from D-ribose 5-phosphate (route II)
Step 3 of 3: Ribose 1,5-bisphosphate phosphokinase PhnN, gene phnN (blr1228), UniProt Q89V30, EC 2.7.4.23
  alpha-D-ribose 1,5-bisphosphate + ATP = 5-phospho-alpha-D-ribose 1-diphosphate + ADP [RHEA:20109]
  Evidence for the pathway: by sequence model

Pathway: 5-phospho-alpha-D-ribose 1-diphosphate biosynthesis (metabolic intermediate biosynthesis) in Bradyrhizobium diazoefficiens (strain JCM 10833 / BCRC 13528 / IAM 13628 / NBRC 14792 / USDA 110).
